Glycine, serine and threonine metabolism in Chlamydomonas reinhardtii
Subsystem of iRC1080, a genome-scale metabolic model of Chlamydomonas reinhardtii. It holds 26 reactions and 30 genes.

1. Serine-pyruvate aminotransferase (SPTc), EC 2.6.1.51
   Pyruvate + L-Serine ⇌ L-Alanine + Hydroxypyruvate  (cytosol)
   Genes: CRv4_Au5_s1_g1073_t1 or CRv4_Au5_s1_g1073_t2

2. Hydroxypyruvate reductase (NADPH) (HPYRRy), EC 1.1.1.79, 1.1.1.81
   H+ + Hydroxypyruvate + NADPH ⇌ (R)-Glycerate + NADP+  (cytosol)
   Genes: CRv4_Au5_s16_g6846_t1 or CRv4_Au5_s2_g8547_t1

3. Threonyl-tRNA synthetase (THRTRS), EC 6.1.1.3
   ATP + L-Threonine + TRNA(Thr) → AMP + Diphosphate + L-Threonyl-tRNA(Thr)  (cytosol)
   Genes: CRv4_Au5_s10_g84_t1 or CRv4_Au5_s6_g12864_t1

4. Threonyl tRNA synthetase  mitochondrial (THRTRSm), EC 6.1.1.3
   ATP + L-Threonine + TRNA(Thr) → AMP + Diphosphate + L-Threonyl-tRNA(Thr)  (mitochondria)
   Genes: CRv4_Au5_s6_g12864_t1

5. Glycine cleavage complex  lipoylprotein   mitochondrial (GCCcm), EC 1.8.1.4
   Dihydrolipolprotein H2S2X + NAD+ → H+ + Lipoylprotein S2X + NADH  (mitochondria)
   Genes: CRv4_Au5_s31_g11386_t1

6. Glycine dehydrogenase (decarboxylating) (GLYDHD), EC 1.4.4.2
   Glycine + Lipoylprotein S2X → S Aminomethyldihydrolipoylprotein CH6NS2X + CO2  (mitochondria)
   Genes: CRv4_Au5_s12_g3759_t1 and CRv4_Au5_s6_g12461_t1

7. Glycolate dehydrogenase (GCLDH)
   Oxidized ferredoxin + Glycolate → Reduced ferredoxin + Glyoxylate  (mitochondria)
   Genes: CRv4_Au5_s12_g4262_t1 and CRv4_Au5_s6_g13173_t1

8. Glycine transaminase (GLYTA_1), EC 2.6.1.4, 2.6.1.44
   L-Glutamate + Glyoxylate → 2-Oxoglutarate + Glycine  (mitochondria)
   Genes: CRv4_Au5_s1_g1073_t1 or CRv4_Au5_s10_g680_t1 or CRv4_Au5_s6_g13094_t1

9. Glycine hydroxymethyltransferase  reversible  mitochondrial (GHMT2rm), EC 2.1.2.1
   L-Serine + 5,6,7,8-Tetrahydrofolate ⇌ Glycine + H2O + 5,10-Methylenetetrahydrofolate  (mitochondria)
   Genes: CRv4_Au5_s9_g15712_t1

10. Glycine---tRNA ligase, mitochondria (GLYTLm), EC 6.1.1.14
   ATP + Glycine + TRNA(Gly) → AMP + Glycyl-tRNA(Gly) + Diphosphate  (mitochondria)
   Genes: CRv4_Au5_s5_g12019_t1

11. Serine--glyoxylate aminotransferase (SGAT), EC 2.6.1.45
   Glyoxylate + L-Serine ⇌ Glycine + Hydroxypyruvate  (mitochondria)
   Genes: CRv4_Au5_s1_g1073_t1 or CRv4_Au5_s1_g1073_t2

12. Glycerate dehydrogenase, mitochondrial (GLYCDH_1), EC 1.1.1.26, 1.1.1.29, 1.1.1.81
   H+ + Hydroxypyruvate + NADH → (R)-Glycerate + NAD+  (mitochondria)
   Genes: CRv4_Au5_s6_g13306_t1

13. Acetyl-CoA:glycine C-acetyltransferase (GLYATx), EC 2.3.1.29, 2.3.1.37
   Acetyl-CoA + Glycine ⇌ L-2-Amino-3-oxobutanoate + CoA + H+  (peroxisome/glyoxysome)
   Genes: CRv4_Au5_s1_g2199_t1

14. L-2-amino-3-oxobutanoate decarboxylation (spontaneous) (AOBUTDxs), EC 1.1.1.381
   L-2-Amino-3-oxobutanoate + H+ → Aminoacetone + CO2  (peroxisome/glyoxysome)

15. Amine oxidase, glyoxysomal (AMO), EC 1.4.3.4, 1.4.3.21, 1.4.3.6
   Aminoacetone + H2O + H+ + O2 → Hydrogen peroxide + Methylglyoxal + Ammonium  (peroxisome/glyoxysome)
   Genes: CRv4_Au5_s9_g15260_t1

16. ATP:(R)-glycerate 3-phosphotransferase (GLYPT), EC 2.7.1.31
   ATP + (R)-Glycerate → 3-Phospho-D-glycerate + ADP + H+  (chloroplast)
   Genes: CRv4_Au5_s12_g3910_t1

17. Phosphoglycerate dehydrogenase (PGLYDH), EC 1.1.1.95
   3-Phospho-D-glycerate + NAD+ → 3-Phosphohydroxypyruvate + H+ + NADH  (chloroplast)
   Genes: CRv4_Au5_s7_g14327_t1

18. Phosphoserine aminotransferase (PSAT), EC 2.6.1.52
   3-Phosphohydroxypyruvate + L-Glutamate → 2-Oxoglutarate + O-Phospho-L-serine  (chloroplast)
   Genes: CRv4_Au5_s7_g14072_t1

19. Phosphoserine phosphatase (PSP), EC 3.1.3.3
   H2O + O-Phospho-L-serine → Phosphate + L-Serine  (chloroplast)
   Genes: CRv4_Au5_s3_g11319_t1

20. Threonine ammonia-lyase (serine) (THRAL), EC 4.3.1.15, 4.3.1.19, 4.3.1.17
   L-Serine ⇌ Ammonium + Pyruvate  (chloroplast)
   Genes: CRv4_Au5_s2_g8272_t1

21. Glycyl-tRNA synthetase (GLYTRS), EC 6.1.1.14
   ATP + Glycine + TRNA(Gly) → AMP + Glycyl-tRNA(Gly) + Diphosphate  (cytosol)
   Genes: CRv4_Au5_s10_g308_t1 or CRv4_Au5_s5_g12019_t1

22. Homoserine kinase (HSK_1), EC 2.7.1.39
   ATP + L-Homoserine → ADP + H+ + O-Phospho-L-homoserine  (chloroplast)
   Genes: CRv4_Au5_s2_g8449_t1

23. Threonine synthase (THRS_1), EC 4.2.3.1
   H2O + O-Phospho-L-homoserine → Phosphate + L-Threonine  (chloroplast)
   Genes: CRv4_Au5_s10_g679_t1

24. Threonine aldolase (THRA_1), EC 4.1.2.5, 4.1.2.48
   L-Threonine ⇌ Acetaldehyde + Glycine  (chloroplast)
   Genes: CRv4_Au5_s10_g124_t2

25. Phosphoglycolate phosphatase, chloroplast (PGLYCPh), EC 3.1.3.18
   2-Phosphoglycolate + H2O → Glycolate + Phosphate  (chloroplast)
   Genes: CRv4_Au5_s3_g10524_t1

26. Seryl-tRNA synthetase (SERTRS), EC 6.1.1.11
   ATP + L-Serine + TRNA(Ser) → AMP + Diphosphate + L-Seryl-tRNA(Ser)  (cytosol)
   Genes: CRv4_Au5_s2_g8460_t1 or CRv4_Au5_s3_g10935_t1

Genes: CRv4_Au5_s1_g1073_t1, CRv4_Au5_s1_g1073_t2, CRv4_Au5_s10_g124_t2, CRv4_Au5_s2_g8272_t1, CRv4_Au5_s10_g679_t1, CRv4_Au5_s10_g84_t1, CRv4_Au5_s6_g12864_t1, CRv4_Au5_s9_g15260_t1, CRv4_Au5_s31_g11386_t1, CRv4_Au5_s12_g4262_t1, CRv4_Au5_s6_g13173_t1, CRv4_Au5_s9_g15712_t1, CRv4_Au5_s1_g2199_t1, CRv4_Au5_s6_g13306_t1, CRv4_Au5_s16_g6846_t1, CRv4_Au5_s2_g8547_t1, CRv4_Au5_s12_g3759_t1, CRv4_Au5_s6_g12461_t1, CRv4_Au5_s12_g3910_t1, CRv4_Au5_s10_g680_t1, CRv4_Au5_s6_g13094_t1, CRv4_Au5_s10_g308_t1, CRv4_Au5_s5_g12019_t1, CRv4_Au5_s2_g8449_t1, CRv4_Au5_s3_g10524_t1, CRv4_Au5_s7_g14327_t1, CRv4_Au5_s7_g14072_t1, CRv4_Au5_s3_g11319_t1, CRv4_Au5_s2_g8460_t1, CRv4_Au5_s3_g10935_t1